Pathway figure: Model for the two recA-lexA pathways, ALD (A) and the known SOS response (B), and their inhibition by the EDF-mazEF pathway
Paper: Apoptosis-Like Death, an Extreme SOS Response in Escherichia coli. Ariel Erental, et al. mBio. 2014 Jul-Aug;5(4):e01426-14. PMC4161249, F7
Possible Homo sapiens genes, matched automatically to the figure's text: CLPP, IL5, ABCD1, RAD51, SOS2, SOS1

Caption: Model for the two recA-lexA pathways, ALD (A) and the known SOS response (B), and their inhibition by the EDF-mazEF pathway. The EDF-mazEF-mediated pathway is activated under both severe (A, right) and moderate (B, right) DNA damage. Under both conditions, we observed a difference only in the level of bacterial survivors (A, right, versus B, right). The EDF-mazEF-mediated pathway inhibits the recA-lexA-mediated pathway. Therefore, in the absence of a functional EDF-mazEF-mediated pathway, the recA-lexA pathway is permitted. Under severe DNA damage, strong activation of RecA occurs, leading to the ALD pathway (A, left). On the other hand, under moderate DNA damage, only a moderate activation of RecA occurs, leading to the SOS response (B, left). For additional details regarding the ALD and SOS pathways, see the Discussion. For further details regarding the EDF-mazEF-mediated pathway, see references , , and .
